iCW773R: Cysteine Metabolism
Organism: Corynebacterium glutamicum ATCC 13032
9 reactions and 11 genes.
The model file names no subsystems; reactions are grouped by the subsystem or pathway that their identifiers have in BiGG, VMH, KEGG or MetaCyc, so a group may be only a fragment of its pathway.

1. alanyl aminopeptidase (cys-gly), EC 3.4.11.2
   Cys-Gly + H2O => L-Cysteine + Glycine  (cytosol)
   Genes: pepN [Cgl2426] or CGL_RS10940 [Cgl2205]

2. 3-mercaptopyruvate sulfurtransferase, EC 2.8.1.2
   Hydrogen cyanide + Mercaptopyruvate => H+ + Pyruvate + Thiocyanate  (cytosol)
   Genes: CGL_RS03500 [Cgl0701] or CGL_RS07125 [Cgl1424] or CGL_RS13835 [Cgl2776]

3. Sulfate adenyltransferase, EC 2.7.7.4
   ATP + GTP + H2O + Sulfate => Adenosine 5'-phosphosulfate + GDP + Phosphate + Diphosphate  (cytosol)
   Genes: CGL_RS14010 [Cgl2814] and cysD [Cgl2815]

4. adenylyl-sulfate kinase, EC 2.7.1.25
   Adenosine 5'-phosphosulfate + ATP => ADP + H+ + 3'-Phosphoadenylyl sulfate  (cytosol)

5. phosphoadenylyl-sulfate reductase (thioredoxin), EC 1.8.4.8
   3'-Phosphoadenylyl sulfate + Reduced thioredoxin => 2 H+ + Adenosine 3',5'-bisphosphate + Sulfite + Oxidized thioredoxin  (cytosol)
   Genes: Cgl2816

6. 3',5'-bisphosphate nucleotidase, EC 3.1.3.7
   H2O + Adenosine 3',5'-bisphosphate => AMP + Phosphate  (cytosol)
   Genes: CGL_RS04250 [Cgl0845]

7. phosphoadenylyl-sulfate reductase (glutaredoxin), EC 1.8.4.8
   glutaredoxin (reduced) + 3'-Phosphoadenylyl sulfate => glutaredoxin (oxidized) + 2 H+ + Adenosine 3',5'-bisphosphate + Sulfite  (cytosol)
   Genes: Cgl2816

8. serine O-acetyltransferase, EC 2.3.1.30
   Acetyl-CoA + L-Serine <=> O-Acetyl-L-serine + CoA  (cytosol)
   Genes: Cgl2563

9. cysteine synthase, EC 2.5.1.47
   O-Acetyl-L-serine + Hydrogen sulfide => Acetate + L-Cysteine + H+  (cytosol)
   Genes: Cgl2562

Genes: pepN, CGL_RS10940, CGL_RS04250, Cgl2562, CGL_RS03500, CGL_RS07125, CGL_RS13835, Cgl2816, CGL_RS14010, cysD, Cgl2563